Effects of tea plants-soybean intercropping on the secondary metabolites of tea plants by metabolomics analysis
The effects of tea plants-soybean intercropping on the secondary metabolites of tea plants by metabolomics analysis. Yu Duan, et al. BMC Plant Biol. 2021;21:482. PMC8532361, F8

Pathway enrichment analysis of the primary pathway-associated differential metabolite sets. In these networks, the node indicates the correlated metabolisms, and the lines between two nodes represent the biological relationships between two metabolites. The size of the node indicates the VIP value, and the color indicates the log2FC. The lines represented the metabolic pathway. A indicates the soybean seedling stage; B indicates the soybean mature stage; C indicates the soybean profuse flowering stage
